Possible Homo sapiens genes, matched automatically to the figure's text: UAP1, PGM1, GLC1P, TAL1, TPI1

Caption: Upper part of the glycolytic pathway and pathways for production of glycerol, trehalose, and glycogen, with all proteins and their isoforms indicated. Expression of the genes encoding the proteins that are underlined is stimulated after osmotic shock, and expression of those that are overlined is diminished.
Paper: Osmotic Stress Signaling and Osmoadaptation in Yeasts. Stefan Hohmann. Microbiol Mol Biol Rev. 2002 Jun;66(2):300-372. PMC120784, F11
Pathway figure: Upper part of the glycolytic pathway and pathways for production of glycerol, trehalose, and glycogen, with all proteins and their isoforms indicated
